# 2-Methoxyestrone 3-glucuronide
KEGG compound C11132

Properties:
* Formula: C25H32O9
* Exact mass: 476.2046
* Mol weight: 476.51

Reactions:
* 2-Methoxyestrone + UDP-glucuronate <=> 2-Methoxyestrone 3-glucuronide + UDP (R04353, EC 2.4.1.17)

Pathways:
* Steroid hormone biosynthesis (map00140)

Classification:
* Lipids > ST  Sterol lipids > ST02 Steroids > ST0201 C18 steroids (estrogens) and derivatives
* Lipids > ST  Sterol lipids > ST05 Steroid conjugates > ST0501 Glucuronides

Cross-references:
* CAS: 25577-70-2
* PubChem: 13314
* LIPIDMAPS: LMST05010010 LMST05020010
* NIKKAJI: J2.773.451K
